A KEGG ortholog group

Reactions catalysed
S-Adenosyl-L-methionine + Protein N6-methyl-L-lysine <=> S-Adenosyl-L-homocysteine + Protein N6,N6-dimethyl-L-lysine (R04866)

Pathways
Lysine degradation (map00310)
Metabolic pathways (map01100)

Diseases
Autosomal dominant intellectual developmental disorder (H00773)

Functional classification
KEGG Orthology (KO) > Brite Hierarchies > Protein families: genetic information processing > Chromosome and associated proteins
Enzymes > 2. Transferases > 2.1  Transferring one-carbon groups > 2.1.1  Methyltransferases > 2.1.1.362  this ortholog
Chromosome and associated proteins > Eukaryotic type > Histone modification proteins > HMTs (histone methyltransferases) > HKMTs (histone lysine methyltransferases)

Name of this ortholog: [histone H4]-N-methyl-L-lysine20 N-methyltransferase
KEGG ortholog K11429
Symbol: SUV420H
EC: 2.1.1.362

Genes in model organisms
Homo sapiens (human): KMT5B, KMT5C
Mus musculus (house mouse): Kmt5b, Kmt5c
Drosophila melanogaster (fruit fly): Hmt4-20
Caenorhabditis elegans (nematode): set-4
Rattus norvegicus (rat): Kmt5c, Kmt5b
Danio rerio (zebrafish): kmt5c, kmt5b

Cross-references
COG: COG2940
GO: 0042799

References
Schotta G et al. A silencing pathway to induce H3-K9 and H4-K20 trimethylation at constitutive heterochromatin. Genes Dev 18:1251-62 (2004) doi:10.1101/gad.300704
